EC 5.4.99.15: (1->4)-alpha-D-glucan 1-alpha-D-glucosylmutase

Reaction catalysed:
- 4-[(1->4)-alpha-D-glucosyl](n-1)-D-glucose = 1-[(1->4)-alpha-D-glucosyl](n-1)-alpha-D-glucose
Other names: (1,4)-alpha-D-glucan 1-alpha-D-glucosylmutase; maltodextrin alpha-D-glucosyltransferase; malto-oligosyltrehalose synthase
Comments:
- Acts on (1->4)-alpha-D-glucans containing three or more (1->4)-alpha-linked D-glucose units.
- Not active toward maltose.
Class: Isomerases (EC 5.-.-.-) > Intramolecular transferases (EC 5.4.-.-) > Transferring other groups (EC 5.4.99.-)
Rhea reactions: 4-[(1->4)-alpha-D-glucosyl](n-1)-D-glucose = 1-[(1->4)-alpha-D-glucosyl](n-1)-alpha-D-glucose (RHEA:13621)

Swiss-Prot proteins (3 in 3 organisms):
- Arthrobacter sp. (strain Q36): treY (Q44315)
- Mycobacterium tuberculosis (strain ATCC 25618 / H37Rv): treY (P9WQ21)
- Mycobacterium tuberculosis (strain CDC 1551 / Oshkosh): treY (P9WQ20)
